iAM_Pc455: Murein Recycling
Organism: Plasmodium cynomolgi strain B
1 reaction.
The model file names no subsystems; reactions are grouped by the subsystem or pathway that their identifiers have in BiGG, VMH, KEGG or MetaCyc, so a group may be only a fragment of its pathway.

1. N-acetylglucosamine kinase (ACGAMK), EC 2.7.1.59
   N-Acetyl-D-glucosamine + ATP → N-Acetyl-D-glucosamine 6-phosphate + ADP + H+  (cytosol)